Protoporphyrin-IX biosynthesis in Rhodopseudomonas palustris (strain BisB5)

Class: Porphyrin-containing compound metabolism

Sub-pathway: coproporphyrinogen-III from 5-aminolevulinate
Step 4 of 4: Uroporphyrinogen decarboxylase, gene hemE (RPD_3769), UniProt Q132J9, EC 4.1.1.37
  uroporphyrinogen III + 4 H(+) = coproporphyrinogen III + 4 CO2 [RHEA:19865]
  Location: Cytoplasm
  Function: Catalyzes the decarboxylation of four acetate groups of uroporphyrinogen-III to yield coproporphyrinogen-III.
  Evidence for the pathway: by sequence model
